Pathway figure: Network of noncoding RNAs negatively regulates NFKB signaling
Paper: Noncoding RNAs regulate NF-κB signaling to modulate blood vessel inflammation. Henry S. Cheng, et al. Front Genet. 2014;5:422. PMC4261819, FIGURE 1
Text mining of the figure suggests these Homo sapiens genes: CD40, MYD88, IRAK4, IRAK2, TRAF6, TAB2, TAB1, TAB3, MIR10A, CARD10, MIR155, BTRC, KLF2, KLF4

Caption: A network of noncoding RNAs negatively regulates NF-κB signaling. A key mediator of endothelial cell (EC) activation and vascular inflammation is the transcription factor, NF-κB. In non-stimulated cells, NF-κB subunits (e.g., p65/p50) are sequestered in the cytoplasm through their interaction with IκB. In response to inflammatory signaling, the IKK complex phosphorylates IκB, which is then ubiquitylated by β-TRC, leading to its degradation. This results in the release of NF-κB, allowing it to enter the nucleus and bind to its transcriptional targets, which include leukocyte adhesion molecules, chemokines, and cytokines. NF-κB-dependent microRNAs, such as miR-146a and miR-155 impinge on various stages of the NF-κB signaling pathway, and play critical roles in attenuating activation of this pathway. The microRNA targets that have been verified in ECs are shown as solid lines, and targets validated in other cell types are indicated with dashed lines. Flow dynamics play a crucial role in regulating EC activation. Laminar flow initiates an anti-inflammatory gene expression program that includes up-regulation of transcription factors such as KLF2 and KLF4 that not only promote the expression of anti-inflammatory genes, but also compete with NF-κB for access to the transcriptional co-activator, p300. Laminar flow promotes the expression of miR-10a, which negatively regulates NF-κB activity in ECs by directly targeting TAK1 and β-TRC. In contrast, oscillatory flow induces - while laminar flow suppresses - the expression of miR-92a, which targets KLF2 and KLF4, leading to increased inflammation. MicroRNAs can be found at high levels within microvesicles (MVs) in the circulation. The effects of MVs on EC inflammatory pathways are not known, but may include regulation of signaling pathways or transfer of microRNAs to ECs. Long noncoding RNAs (lncRNA) have recently been shown to regulate NF-κB signaling in other cells types, but their effects on EC inflammatory pathways are not yet known.
